Possible Mus musculus genes, matched automatically to the figure's text: Keap1, Maf, 106821731

Caption: Schematic diagram of the Nrf2-Keap1-ARE signaling pathway. Under normal conditions, nuclear erythroid-2 like factor-2 (Nrf2) is constantly ubiquitinated through Kelch-like ECH-associated protein1 (Keap1) and degraded in the proteasome. After exposure to oxidative stress (ROS), Keap1 is inactivated and Nrf2 becomes phosphorylated. Phosphorylated Nrf2 (p-Nrf2) accumulates in the nucleus and binds to antioxidant response element (ARE) sites, subsequently activating many genes including antioxidants, detoxifying enzymes, and transport molecules.
Paper: Effects of Glucagon-Like Peptide-1 on Oxidative Stress and Nrf2 Signaling. Yoon Sin Oh, et al. Int J Mol Sci. 2018 Jan;19(1):26. PMC5795977, F1
Pathway figure: Schematic diagram of the Nrf2-Keap1-ARE signaling pathway
